Text mining of the figure suggests these Homo sapiens genes: GAS5, MIR21, PTEN, PIK3CA, PIK3CB, PIK3CD, PIK3CG, PIK3R3, PIK3R4, PIK3R5, PIK3R6, PIK3R1, PIK3R2, CASC2

Caption: miRNA-lncRNAs regulatory loops determine cisplatin resistance in cervical cancer. In cisplatin-sensitive cells (blue rectangles) GAS5 or CASC2 lncRNAs sponge miR-21, thus PTEN dephosphorylates PIP3 into PI2, preventing AKT pathway activation, resulting in reduced proliferation, drug resistance, and increased cell apoptosis (A). In resistant cells (red rectangle), the downregulation of GAS5 and CASC2 cause the PTEN inhibition by miR-21 determining the PI3K/AKT pathway activation (B). MiR-21 can also contribute to the repression of the two lncRNAs (A,B). In cisplatin-resistant cells (red rectangle), the sponging of miR-134-5p by NCK1-AS1 leads to MSH2, ABCB1, and Bcl-2 up-regulation determining drug resistance and cell survival (D). In cisplatin-sensitive cells (blue rectangle), the downregulation of the lncRNA NCK1-AS1 determines the inhibition of MSH2 by miR-134-5p, associated with a decrease of ABCB1 and Bcl-2 to promote cisplatin-induced cell death (C).
Paper: The Role of microRNAs in the Cisplatin- and Radio-Resistance of Cervical Cancer. Rina Masadah, et al. Cancers (Basel). 2021 Mar;13(5):1168. PMC7963155, F4a
Pathway figure: MicroRNAs in the Cisplatin- and Radio-Resistance of Cervical Cancer
